f2rl1.2 (ZFIN:ZDB-GENE-070615-24)
GO-CAM causal activity model. Organism: Danio rerio.

Annotated activities:
- f2rl1.2 has proteinase-activated receptor activity [direct assay: PMID 21181945]